Organisms with evidence: Portulaca grandiflora, Coleus scutellarioides
Source: PlantCyc 17.0

Reactions in order:
1. 5,6,7,8-tetrahydrobiopterin + L-tyrosine + dioxygen => L-dopa + 4a-hydroxy-L-erythro-5,6,7,8-tetrahydrobiopterin (EC 1.14.16.2)
   enzyme: tyrosine hydroxylase [Portulaca grandiflora], gene not recorded; activated by Mn2+, Fe2+; inhibited by Zn2+, tropolone, Cu2+
2. L-dopa + 2-oxoglutarate <=> 3-(3,4-dihydroxyphenyl)pyruvate + L-glutamate (EC 2.6.1.49)
   no enzyme is linked to this step in the database
3. 3-(3,4-dihydroxyphenyl)pyruvate + NAD(P)H + H+ => (R)-3-(3,4-dihydroxyphenyl)lactate + NAD(P)+ (EC 1.1.1.237)
   enzyme: hydroxyphenylpyruvate reductase [Coleus scutellarioides], encoded by HPPR; inhibited by (R)-rosmarinate (competitive), pyruvate (competitive), (E)-4-coumaroyl-CoA
4. (R)-3-(3,4-dihydroxyphenyl)lactate + (E)-caffeoyl-CoA => (R)-rosmarinate + coenzyme A (EC 2.3.1.140)
   enzyme: rosmarinic acid synthase [Coleus scutellarioides], gene not recorded; inhibited by coenzyme A (noncompetitive), p-hydroxymercuribenzoate, (R)-rosmarinate, (S)-3,4-dihydroxyphenyllactate

Genes (1): HPPR

Pathway name: rosmarinic acid biosynthesis II

Identifier: PWY-5049
Pathway class: Rosmarinate Biosynthesis
Part of: superpathway of rosmarinic acid biosynthesis
Linked pathways: L-tyrosine -> rosmarinic acid biosynthesis I -> L-tyrosine biosynthesis II
Expected taxonomic range: Tracheophyta
References: PMID 12482446, 12721853, 5484678, 15284489, 7948897

Summary:
General background: Rosmarinic acid (RA) is an ester of caffeic acid and 3,4-dihydrophenyllactic acid and is widely spread in species of the Lamiaceae and Boraginaceae [PMID 12482446] but also occurs in lower plants such as ferns and hornworts [PMID 12721853]. RA biosynthesis has been first investigated in Mentha arvense and Mentha piperita [PMID 5484678] confirming the involvement of two parallel pathways for the making of rosmarinic acid. The metabolic origin for the formation of the two crucial compounds coumaroyl-CoA and 4-hydroxyphenyllactate was identified as L-phenylalanine and L-tyrosine, respectively. Further research led to the clarification of the biosynthetic route in Coleus blumei (syn. Solenostemon scutellarioides) [PMID 12482446]. About the pathway: The most experimental support for the RA biosynthesis has been obtained from species of the Lamiaceae family (Coleus blumei, Anchusa officinalis) elucidating the detailed enzymatic steps resulting in the formation of RA (rosmarinic acid biosynthesis I). However, several enzymes of this pathway possess the ability to convert different substrates with comparable efficiency indicating that the production of rosmarinic acid may also be accomplished via a pathway variant (this pathway). Two crucial steps in the RA biosynthetic route comprise the reduction of 4-hydroxyphenylpyruvate to 4-hydroxyphenyllactate (hydroxyphenylpyruvate reductase - [PMID 15284489]) and the subsequent connection of this RA intermediate with coumaroyl-CoA in a transesterification reaction catalyzed by rosmarinic acid synthase. In addition to their usual monohydroxylated substrates both enzymes convert readily the corresponding dihydroxylated substrates to 3,4-dihydroxyphenyllactic acid (DHPL) [PMID 15284489]and rosmarinic acid, respectively. The enzyme catalyzing the entry step into this potential pathway is tyrosine hydroxylase (EC 1.14.16.2) and has been purified from Portulaca grandiflora. The formation of L-3,4-dihydroxyphenylalanine (DOPA) can also be accomplished by the action of polyphenol oxidases (EC 1.10.3.1) (e.g. [PMID 7948897]). The following reaction (transamination to 3,4-dihydroxypyruvate) has been found to be occurring in animals and bacteria but remains to be validated for plants. It is not known precisely at what stage in the rosmarinic acid biosynthesis the two hydroxygroups in the 3- and 3'-position of the phenolic rings are introduced. At present the depicted pathway can not be ruled out but it is more likely that the major biogenesis of RA proceeds via the pathway described in rosmarinic acid biosynthesis I.
